Ortholog: G protein-coupled receptor 149
KEGG ortholog K08433
Symbol: GPR149

Functional classification
KEGG Orthology (KO) > Brite Hierarchies > Protein families: signaling and cellular processes > G protein-coupled receptors
G protein-coupled receptors > Rhodopsin family > Others > Orphan GPCRs / unclassified GPCRs

Genes in model organisms
Homo sapiens (human): GPR149
Mus musculus (house mouse): Gpr149
Rattus norvegicus (rat): Gpr149

References
De Smet C et al. A novel seven transmembrane receptor induced during the early steps of astrocyte differentiation identified by differential expression. J Neurochem 81:575-88 (2002) doi:10.1046/j.1471-4159.2002.00847.x
